Data on one enzyme class from the literature (BRENDA) (part 14 of 17)
Reaction: diphosphate + H2O = 2 phosphate

pH optimum:
- pH-dependence of wild-type and mutant activity, overview; Escherichia coli [Vainonen 2005]
- 10.3; Pyrococcus horikoshii [Lu 2014]
- 2.5; Rattus norvegicus [Ohata 1971]
- 3; Aspergillus oryzae [Gold 1973]
- 3 (assay at); Sulfolobus acidocaldarius, Sulfurisphaera tokodaii [Amano 1993, Manabe 2011]
- 3-3.5; Sulfolobus acidocaldarius [Amano 1993]
- 3.5-3.7; Sulfolobus acidocaldarius [Meyer 1992]
- 5; Entamoeba histolytica, Spinacia oleracea [McLaughlin 1978, Gould 1973]
- 5.5 (microsomal enzyme); Oryctolagus cuniculus [Morita 1985]
- 6 (pH optimum in absence of Mg2+); Gossypium hirsutum [Beknazarov 2007]
- 6 (recombinant enzyme); Thermococcus onnurineus [Lee 2009a]
- 6-7; Bos taurus [Hiraishi 1997]
- 6-7 (broad); Sulfolobus acidocaldarius [Meyer 1995]
- 6.1 (Mn2+ activated enzyme); Saccharomyces cerevisiae [Halonen 2002]
- 6.1-6.2; Aspergillus oryzae [Gold 1973]
- 6.2 (in the presence of Co2+); Desulfovibrio desulfuricans [Ware 1971]
- 6.5; Sulfolobus acidocaldarius [Wakagi 1992]
- 6.5 (56°C); Sulfolobus acidocaldarius [Wakagi 1992]
- 6.5 (for the hydrolysis of triphosphate or polyphosphate 75); Trypanosoma cruzi [Galizzi 2013]
- 6.5-7.5 (assay at); Escherichia coli [Rodina 2007b]
- 6.8 (assay at); Rattus norvegicus [Panda 2007b]
- 7; Saccharomyces cerevisiae, Sulfolobus acidocaldarius [Cooperman 1982, Schaefer 1996]
- 7 (assay at); Catharanthus roseus, Hypophthalmichthys nobilis [Ohnishi 2006, Gao 2008]
- 7 (mitochondrial enzyme); Oryctolagus cuniculus [Morita 1985]
- 7-7.2 (optimal pHs for PPi, polyP3 and ATP hydrolysis are pH 7.2, pH 7.0, and pH 7.2 respectively); Plasmodium falciparum [Jamwal 2017]
- 7-8; Sus scrofa [Felix 1975]
- 7-9; Dunaliella salina [Mortain-Bertrand 1996]
- 7.2 (assay at); Vibrio cholerae serotype O1, Moorella thermoacetica, Thermotoga maritima, Desulfitobacterium hafniense, Ethanoligenens harbinense, Toxoplasma gondii [Salminen 2006, Jaemsen 2007, Belogurov 2005, Anashkin 2019, Anashkin 2016, Jamwal 2017]
- 7.2-7.5 (assay at); Escherichia coli [Rodina 2007a]
- 7.3; Sus scrofa [Hachimori 1983]
- 7.4; Kitasatospora aureofaciens, Rattus norvegicus, Oryctolagus cuniculus [Curdova 1982, Yoshida 1982, Morita 1978]
- 7.4 (assay at); Homo sapiens [Hu 2019]
- 7.4 (assay at, the pH heavily influences the metal binding of the enzyme, hydrolysis); Escherichia coli [Samygina 2007]
- 7.4-8.1 (pH optima of mutant enzymes, overview); Vigna radiata [Van 2005]
- 7.5; Mus sp., Chlamydomonas reinhardtii [Reichert 1974, Gomez-Garcia 2006]
- 7.5 (assay at); Pyrococcus horikoshii, Escherichia coli, Ascaris suum, Arabidopsis thaliana, Helicobacter pylori, Bacteroides thetaiotaomicron, Mycobacterium tuberculosis, Medicago truncatula [Jeon 2005, Vainonen 2005, Islam 2005, Sitnik 2007, Navarro-De la Sancha 2007, Chao 2006, Park 2010, Huang 2011, Pang 2016, Grzechowiak 2019, Pratt 2015]
- 7.5 (recombinant enzyme); Rhipicephalus microplus [Cruz 2018]
- 7.5-8; Leishmania major, Aquifex aeolicus [Gomez-Garcia 2004, Hoe 2001]
- 7.6 (narrow pH spectrum of iPPase); Rattus norvegicus [Panda 2007a]
- 7.7 (60°C); Methanothermobacter thermautotrophicus [van Alebeek 1994]
- 8; Sorghum bicolor, Streptococcus salivarius, Homo sapiens, Helicobacter pylori [Krishnan 1988, Khandelwal 1981, Thuillier 1978, Reichert 1974, Lee 2007]
- 8 (assay at); Arabidopsis thaliana [May 2011]
- 8 (assay at, synthesis); Escherichia coli [Samygina 2007]
- 8 (hydrolysis of diphosphate); Entamoeba histolytica [McLaughlin 1978]
- 8 (in the presence of Mg2+ or Mn2+); Desulfovibrio desulfuricans [Ware 1971]
- 8 (pH optimum of the wild-type enzyme); Vigna radiata [Van 2005]
- 8-10 (in the presence of Mg2+); Geobacillus stearothermophilus [Hachimori 1975]
- 8.2-8.5; Spinacia oleracea [Gould 1973]
- 8.3-8.8; Zea mays [Rip 1971]
- 8.4 (assay at); Escherichia coli [Stockbridge 2011]
- 8.5; Sus scrofa, Helicobacter pylori, Capsicum annuum, Escherichia coli [Felix 1975, Oliva 2000, Mortain-Bertrand 1992, Vainonen 2003]
- 8.5 (for the hydrolysis of diphosphate); Trypanosoma cruzi [Galizzi 2013]
- 8.5 (isoform 2, 6 mM MgCl2, 1mM diphosphate, isoform 1 in presence of 10 mM MgCl2); Saccharum officinarum [Pwee 1995]
- 8.5 (optimum at 25°C); Haloferax volcanii [McMillan 2016]
- 8.5-9; Spinacia oleracea [Jiang 1997]
- 8.6 (pH optimum in presence of Mg2+); Gossypium hirsutum [Beknazarov 2007]
- 8.8; Acidithiobacillus thiooxidans [Tominaga 1977]
- 9; Amaranthus blitum, Mycoplasma suis [Mukherjee 1982, Hoelzle 2010]
- 9 (assay at); Methanocaldococcus jannaschii, Streptococcus gordonii [Kuhn 2000, Ilias 2006, Ilias 2011]
- 9 (in the presence of 5 mM Mg2+); Vibrio cholerae serotype O1 [Rodina 2009]
- 9 (in the presence of MgCl); Aranda Christine [Ho 1985]
- 9 (isoform 1, 6 mM MgCl2, 1mM diphosphate); Saccharum officinarum [Pwee 1995]
- 9-9.5; Thermococcus onnurineus [Lee 2009b]
- 9.1; Escherichia coli [Josse 1971]
- 9.5; Pyrococcus furiosus [Yan 2013]
- 9.8 (in the presence of Mn2+); Geobacillus stearothermophilus [Hachimori 1975]

pH range:
- 2.5-4.5 (at pH 2.5 and 4.5, about 50% of the maximal activity is observed); Sulfolobus acidocaldarius [Amano 1993]
- 4-12; Hypophthalmichthys nobilis [Gao 2008]
- 5-8 (Mn2+ activated enzyme); Saccharomyces cerevisiae [Halonen 2002]
- 5.5-10; Sus scrofa [Hachimori 1983]
- 5.5-10 (no activity below 5.5, about 75% activity at pH 10); Helicobacter pylori, Capsicum annuum [Oliva 2000, Mortain-Bertrand 1992]
- 5.5-9.5; Oryctolagus cuniculus [Morita 1978]
- 5.9-9.5 (4.5% and 72.2% relative activity at pH 5.9 and 9.5 respectively); Acidithiobacillus thiooxidans [Tominaga 1977]
- 6-10; Rattus norvegicus, Leishmania major [Yoshida 1982, Gomez-Garcia 2004]
- 6-9; Kitasatospora aureofaciens, Aquifex aeolicus [Curdova 1982, Hoe 2001]
- 6-9 (about 45% and 85% relative activity at pH 6 and 9 respectively, 5 mM diphosphate, 3.2 mM Mg2+); Mus sp. [Reichert 1974]
- 6-9 (about 8% and 40% relative activity at pH 6 and 9 respectively, 5 mM diphosphate); Homo sapiens [Reichert 1974]
- 6-9.7; Escherichia coli [Vainonen 2005]
- 7-10; Escherichia coli [Vainonen 2003]
- 7-11 (20% relative activity at pH 7 and 11); Escherichia coli [Josse 1971]
- 7.5-10 (at conditions below pH 7.5 and above pH 10.0 activity decreases considerably); Mycoplasma suis [Hoelzle 2010]
- 7.5-10.5 (recombinant enzyme, over 50% of maximal activity within this range); Haloferax volcanii [McMillan 2016]
- 7.5-11 (over 50% of the maximal activity is retained in moderately alkaline conditions (pH ranging from 7.5 to 11.0 at 95°C), while less than 15% of the maximal activity of the enzyme is retained at pH values over 12.0); Pyrococcus furiosus [Yan 2013]
- 8.5-11.5 (pH 8.5: about 50% of maximal activity, pH 11.5: about 55% of maximal activity); Pyrococcus horikoshii [Lu 2014]

Temperature optimum:
- optimal growth at 88°C; Pyrococcus horikoshii [Liu 2004b]
- 22 °C (assay at room temperature); Chlamydomonas reinhardtii, Arabidopsis thaliana, Medicago truncatula [Gomez-Garcia 2006, Grzechowiak 2019]
- 25 °C (assay at); Schizophyllum commune, Rattus norvegicus, Escherichia coli, Vibrio cholerae serotype O1, Streptococcus gordonii, Moorella thermoacetica, Arabidopsis thaliana, Bacteroides thetaiotaomicron, Desulfitobacterium hafniense, Ethanoligenens harbinense [Lathi 1983, Yoshida 1982, Vainonen 2005, Salminen 2006, Ilias 2006, Jaemsen 2007, Rodina 2007a, Samygina 2007, Navarro-De la Sancha 2007, Huang 2011, Stockbridge 2011, Ilias 2011, Anashkin 2019, Anashkin 2016]
- 30 °C; Bos taurus [Hiraishi 1997]
- 30 °C (assay at); Rhipicephalus microplus [Cruz 2018]
- 30 °C (for the hydrolysis of diphosphate); Trypanosoma cruzi [Galizzi 2013]
- 35-40 °C; Kitasatospora aureofaciens [Curdova 1982]
- 37 °C; Capsicum annuum [Mortain-Bertrand 1992]
- 37 °C (assay at); Vigna radiata, Helicobacter pylori, Rattus norvegicus, Pyrococcus horikoshii, Arabidopsis thaliana, Escherichia coli, Mycobacterium tuberculosis, Malus domestica, Toxoplasma gondii, Plasmodium falciparum [Van 2005, Lee 2007, Panda 2007b, Chao 2006, Park 2010, May 2011, Pang 2016, Li 2018, Jamwal 2017]
- 40 °C; Dunaliella salina [Mortain-Bertrand 1996]
- 40 °C (assay at); Thermotoga maritima [Belogurov 2005]
- 42 °C; Haloferax volcanii [McMillan 2016]
- 50 °C; Hypophthalmichthys nobilis [Gao 2008]
- 50-55 °C; Gossypium hirsutum [Beknazarov 2007]
- 55 °C (assay at); Sulfolobus acidocaldarius [Amano 1993]
- 70 °C; Methanothermobacter thermautotrophicus, Pyrococcus horikoshii, Thermotoga maritima [van Alebeek 1994, Jeon 2005, Perez-Castineira 2001]
- 70 °C (assay at); Sulfolobus acidocaldarius, Sulfurisphaera tokodaii [Schaefer 1996, Manabe 2011]
- 75 °C; Geobacillus stearothermophilus, Sulfolobus acidocaldarius [Hachimori 1975, Meyer 1995, Schaefer 1996, Meyer 1992, Amano 1993]
- 75-85 °C; Aquifex aeolicus [Hoe 2001]
- 80 °C; Thermotoga maritima [Zhang 2003]
- 85 °C; Thermoplasma acidophilum [Richter 1992a]
- 85 °C (growth optimum for organism and highest activity); Methanocaldococcus jannaschii [Kuhn 2000]
- 88 °C; Pyrococcus horikoshii [Lu 2014]
- 95 °C; Sulfolobus acidocaldarius, Pyrococcus furiosus [Wakagi 1992, Yan 2013]

Temperature range:
- 10-60 °C; Hypophthalmichthys nobilis [Gao 2008]
- 20-50 °C; Kitasatospora aureofaciens [Curdova 1982]
- 20-60 °C; Dunaliella salina [Mortain-Bertrand 1996]
- 20-60 °C (recombinant enzyme, activity range, profile overview); Haloferax volcanii [McMillan 2016]
- 25-90 °C (activity range, high activity at 60-75°C); Pyrococcus horikoshii [Jeon 2005]
- 30-100 °C; Sulfolobus acidocaldarius [Wakagi 1992]
- 30-65 °C; Bos taurus [Hiraishi 1997]
- 37-95 °C (active at); Pyrococcus horikoshii [Park 2010]
- 40-100 °C; Aquifex aeolicus [Hoe 2001]
- 40-90 °C (40°C: about 50% of maximal activity, 90°C: about 95% of maximal activity); Thermotoga maritima [Zhang 2003]
- 60 °C; Entamoeba histolytica [McLaughlin 1978]
- 60-85 °C (60°C: about 50% of maximal activity, 85°C: about 65% of maximal activity); Thermotoga maritima [Perez-Castineira 2001]
- 70-100 °C (70°C: about 50% of maximal activity, 100°C: about 50% of maximal activity); Pyrococcus horikoshii [Lu 2014]
- 70-100 °C (70°C: about 70% of maximal activity, 100°C: about 80% of maximal activity); Thermoplasma acidophilum [Richter 1992a]
- 80 °C (70% of maximum activity, rapid decline in activity above); Sulfolobus acidocaldarius [Meyer 1995]
- 80-100 °C (the enzyme activity increases sharply from 80°C to 95°C. A moderate decrease in activity is observed between 95 and 100°C); Pyrococcus furiosus [Yan 2013]

pI:
- 4.7 (calculated from amino acid sequence); Mycoplasma suis [Hoelzle 2010]
- 4.7 (column chromatofocusing); Synechocystis sp. [Gomez-Garcia 2007]
- 5.1 (isoelectric focusing); Sulfolobus acidocaldarius [Wakagi 1992]
- 5.2 (sequence calculation); Arabidopsis thaliana [May 2011]
- 5.26 (isozyme PPa4); Arabidopsis thaliana [Navarro-De la Sancha 2007]
- 5.73 (isozyme PPa1); Arabidopsis thaliana [Navarro-De la Sancha 2007]
- 6 (calculated from amino acid sequence); Trypanosoma cruzi [Galizzi 2013]
- 6 (calculated from predicted amino acid sequence); Leishmania major [Gomez-Garcia 2004]
- 6.01 (sequence calculation); Eutrema halophilum [He 2017]
- 6.03 (p26.1b, sequence calculation); Papaver rhoeas [de Graaf 2006]
- 6.11 (p26.1a, sequence calculation); Papaver rhoeas [de Graaf 2006]

pH stability:
- 4.5; Aspergillus oryzae [Gold 1973]
- 4.5-9; Sulfolobus acidocaldarius [Hansen 1999]
- 5.5-8.5 (4°C); Oryctolagus cuniculus [Morita 1985]

Enzyme: EC 3.6.1.1: inorganic diphosphatase.

References:
[Gold 1973] Gold, E.W.; Veitch, F.P. Studies on a pyrophosphatase and glucose-6-phosphatase from Aspergillus oryzae (1973), Biochim. Biophys. Acta, 327, 166-175.
[Krishnan 1988] Krishnan, V.A.; Gnanam, A. Properties and regulation of Mg2+-dependent chloroplast inorganic pyrophosphatase from Sorghum vulgare leaves (1988), Arch. Biochem. Biophys., 260, 277-284.
[Ho 1985] Ho, K.K.; Khos, K.L. Alkaline inorganic pyrophosphatase from orchid leaves (1985), Phytochemistry, 24, 2529-2532.
[Morita 1985] Morita, J.; Yasui, T. Subcellular localization of inorganic pyrophosphatases in rabbit skeletal muscle and some properties of a microsomal acid pyrophosphatase (1985), Agric. Biol. Chem., 49, 1397-1403.
[Lathi 1983] Lathi, R.; Raudaskoski, M. Soluble inorganic pyrophosphatase from Schizophyllum commune (1983), Folia Microbiol. (Praha), 28, 371-378.
[Hachimori 1983] Hachimori, A.; Fujii, T.; Ohki, K.; IIisuka, E. Purification and properties of inorganic pyrophosphatase from porcine brain (1983), J. Biochem., 93, 257-264.
[Mukherjee 1982] Mukherjee, J.J.; Pal, P.R. Distribution of alkaline inorganic pyrophosphatase in leaves of different families of plants and partial characterization of the enzyme from Amaranthus blitum L. (1982), Agric. Biol. Chem., 46, 2735-2740.
[Cooperman 1982] Cooperman, B.S. The mechanism of action of yeast inorganic pyrophosphatase (1982), Methods Enzymol., 87, 526-548.
[Curdova 1982] Curdova, E.; Jechova, V.; Hostalek, Z. Properties of apyrase and inorganic pyrophosphatase in Streptomyces aureofaciens (1982), Folia Microbiol. (Praha), 27, 159-166.
[Yoshida 1982] Yoshida, C.; Shah, H.; Weinhouse, S. Purification and properties of inorganic pyrophosphatase of rat liver and hepatoma 3924A (1982), Cancer Res., 42, 3526-3531.
[Khandelwal 1981] Khandelwal, R.L.; Hamilton, I.R. Inorganic pyrophosphatase activity in oral Streptococci: purification and properties of the enzyme from Streptococcus salivarius (1981), Can. J. Biochem., 60, 452-462.
[McLaughlin 1978] McLaughlin, J.; Lindmark, D.G.; Mueller, M. Inorganic pyrophosphatase and nucleoside diphosphatase in the parasitic protozoon, Entamoeba histolytica (1978), Biochem. Biophys. Res. Commun., 82, 913-920.
[Thuillier 1978] Thuillier, L. Purification and kinetic properties of human erythrocyte Mg2+-dependent inorganic pyrophosphatase (1978), Biochim. Biophys. Acta, 524, 198-206.
[Morita 1978] Morita, J.; Yasui, T. Purification and some properties of a neutral muscle pyrophosphatase (1978), J. Biochem., 83, 719-726.
[Tominaga 1977] Tominaga, N.; Mori, T. Purification and characterization of inorganic pyrophosphatase from Thiobacillus thiooxidans (1977), J. Biochem., 81, 477-483.
[Hachimori 1975] Hachimori, A.; Takeda, A.; Kaibuchi, M.; Ohkawara, N.; Samejima, T. Purification and characterization of inorganic pyrophosphatase from Bacillus stearothermophilus (1975), J. Biochem., 77, 1177-1183.
[Felix 1975] Felix, R.; Fleisch, H. Properties of inorganic pyrophosphatase of pig scapula cartilage (1975), Biochem. J., 147, 111-118.
[Reichert 1974] Reichert, W.H.; Lauter, C.J.; Trams, E.G. Inorganic pyrophosphatase in cultured cells (1974), Biochim. Biophys. Acta, 370, 556-563.
[Gould 1973] Gould, J.M.; Winget, G.D. A membrane-bound alkaline inorganic pyrophosphatase in isolated spinach chloroplasts (1973), Arch. Biochem. Biophys., 154, 606-613.
[Josse 1971] Josse, J.; Wong, S.C.K. Inorganic Pyrophosphatase of Escherichia coli (1971), The Enzymes, 3rd Ed. (Boyer, P. D. , ed. ), 4, 499-527.
[Ohata 1971] Ohata, M.; Orimo, H.; Fujita, T.; Yoshikawa, M. Properties of rat bone inorganic pyrophosphatase studied by means of 32 P-radioassay (1971), J. Biochem., 70, 1003-1010.
[Rip 1971] Rip, J.W.; Rauser, W.E. Partial purification and some properties of alkaline inorganic pyrophosphatase from Zea mays leaves (1971), Phytochemistry, 10, 2615-2619.
[Ware 1971] Ware, D.A.; Postgate, J.R. Physiological and chemical properties of a reductant-activated inorganic pyrophosphatase from Desulfovibrio desulfuricans (1971), J. Gen. Microbiol., 67, 145-160.
[Kuhn 2000] Kuhn, N.J.; Wadeson, A.; Ward, S.; Young, T.W. Methanococcus jannaschii ORF mj0608 codes for a class C inorganic pyrophosphatase protected by Co2+ or Mn2+ ions against fluoride inhibition (2000), Arch. Biochem. Biophys., 379, 292-298.
[Oliva 2000] Oliva, G.; Romero, I.; Ayala, G.; Barrios-Jacobo, I.; Celis, H. Characterization of the inorganic pyrophosphatase from the pathogenic bacterium Heliobacter pylori (2000), Arch. Microbiol., 174, 104-110.
[Jiang 1997] Jiang, S.S.; Fan, L.L.; Yang, S.J.; Kuo, S.Y.; Pan, R.L. Purification and characterization of thylakoid membrane-bound inorganic pyrophosphatase from Spinacia oleracea L. (1997), Arch. Biochem. Biophys., 346, 105-112.
[Hiraishi 1997] Hiraishi, H.; Ohmagari, T.; Otsuka, Y.; Yokoi, F.; Kumon, A. Purification and characterization of hepatic inorganic pyrophosphatase hydrolysing imidodiphosphate (1997), Arch. Biochem. Biophys., 341, 153-159.
[Mortain-Bertrand 1996] Mortain-Bertrand, A.; Amrani, A.; Davail, S.; Rey, P.; Suire, C.; Lamant, A. Purification and characterization of the plastidial inorganic pyrophosphatase from Dunaliella salina (1996), Plant Physiol. Biochem., 34, 343-352.
[Pwee 1995] Pwee, K.H.; Ho, K.K. Identification and characterization of two isoforms of soluble alkaline inorganic pyrophosphatase from sugar cane leaves (1995), Plant Physiol. Biochem., 33, 39-46.
[van Alebeek 1994] van Alebeek, G.J.W.; Keltjens, J.T.; van der Drift, C. Purification and characterization of inorganic pyrophosphatase from Methanobacterium thermoautotrophicum (strain H) (1994), Biochim. Biophys. Acta, 1206, 231-239.
[Mortain-Bertrand 1992] Mortain-Bertrand, A.; Uteau, F.; Enault, N.; d¦Harlingue, A.; Schaeffer, J.; Lamant, A. Characterization of alkaline inorganic pyrophosphatase from Capsicum annuum chromoplasts (1992), Plant Physiol. Biochem., 30, 779-788.
[Wakagi 1992] Wakagi, T.; Lee, C.H.; Oshima, T. An extemely stable inorganic pyrophosphatase purified from the cytosol of a thermoacidophilic archaebacterium, Sulfolobus acidcaldarius strain 7 (1992), Biochim. Biophys. Acta, 1120, 289-296.
[Halonen 2002] Halonen, P.; Baykov, A.A.; Goldman, A.; Lahti, R.; Cooperman, B.S. Single-turnover kinetics of Saccharomyces cerevisiae inorganic pyrophosphatase (2002), Biochemistry, 41, 12025-12031.
[Vainonen 2003] Vainonen, Y.P.; Vorobyeva, N.N.; Kurilova, S.A.; Nazarova, T.I.; Rodina, E.V.; Avaeva, S.M. Active dimeric form of inorganic pyrophosphatase from Escherichia coli (2003), Biochemistry, 68, 1195-1199.
[Gomez-Garcia 2004] Gomez-Garcia, M.R.; Ruiz-Perez, L.M.; Gonzalez-Pacanowska, D.; Serrano, A. A novel calcium-dependent soluble inorganic pyrophosphatase from the trypanosomatid Leishmania major (2004), FEBS Lett., 560, 158-166.
[Hoe 2001] Hoe, H.S.; Kim, H.K.; Kwon, S.T. Expression in Escherichia coli of the thermostable inorganic pyrophosphatase from the Aquifex aeolicus and purification and characterization of the recombinant enzyme (2001), Protein Expr. Purif., 23, 242-248.
[Jeon 2005] Jeon, S.J.; Ishikawa, K. Characterization of the family I inorganic pyrophosphatase from Pyrococcus horikoshii OT3 (2005), Archaea, 1, 385-389.
[Gomez-Garcia 2006] Gomez-Garcia, M.R.; Losada, M.; Serrano, A. A novel subfamily of monomeric inorganic pyrophosphatases in photosynthetic eukaryotes (2006), Biochem. J., 395, 211-221.
[Vainonen 2005] Vainonen, J.P.; Vorobyeva, N.N.; Rodina, E.V.; Nazarova, T.I.; Kurilova, S.A.; Skoblov, J.S.; Avaeva, S.M. Metal-free PPi activates hydrolysis of MgPPi by an Escherichia coli inorganic pyrophosphatase (2005), Biochemistry (Moscow), 70, 69-78.
[Salminen 2006] Salminen, A.; Ilias, M.; Belogurov, G.A.; Baykov, A.A.; Lahti, R.; Young, T. Two soluble pyrophosphatases in Vibrio cholerae: transient redundancy or enduring cooperation? (2006), Biochemistry (Moscow), 71, 978-982.
[Van 2005] Van, R.C.; Pan, Y.J.; Hsu, S.H.; Huang, Y.T.; Hsiao, Y.Y.; Pan, R.L. Role of transmembrane segment 5 of the plant vacuolar H+-pyrophosphatase (2005), Biochim. Biophys. Acta, 1709, 84-94.
[Ilias 2006] Ilias, M.; Young, T.W. Streptococcus gordonii soluble inorganic pyrophosphatase: An important role for the interdomain region in enzyme activity (2006), Biochim. Biophys. Acta, 1764, 1299-1306.
[Liu 2004b] Liu, B.; Bartlam, M.; Gao, R.; Zhou, W.; Pang, H.; Liu, Y.; Feng, Y.; Rao, Z. Crystal structure of the hyperthermophilic inorganic pyrophosphatase from the archaeon Pyrococcus horikoshii (2004), Biophys. J., 86, 420-427.
[Islam 2005] Islam, M.K.; Miyoshi, T.; Yamada, M.; Tsuji, N. Pyrophosphatase of the roundworm Ascaris suum plays an essential role in the worms molting and development (2005), Infect. Immun., 73, 1995-2004.
[Ohnishi 2006] Ohnishi, M.; Mimura, T.; Tsujimura, T.; Mitsuhashi, N.; Washitani-Nemoto, S.; Maeshima, M.; Martinoia, E. Inorganic phosphate uptake in intact vacuoles isolated from suspension-cultured cells of Catharanthus roseus (L.) G. Don under varying Pi status (2006), Planta, 225, 711-718.
[Meyer 1995] Meyer, W.; Moll, R.; Kath, T.; Schäfer, G. Purification, cloning, and sequencing of archaebacterial pyrophosphatase from the extreme thermoacidophile Sulfolobus acidocaldarius (1995), Arch. Biochem. Biophys., 319, 149-156.
[Hansen 1999] Hansen, T.; Urbanke, C.; Leppänen, V.M.; Goldman, A.; Brandenburg, K.; Schäfer, G. The extreme thermostable pyrophosphatase from Sulfolobus acidocaldarius: enzymatic and comparative biophysical characterization (1999), Arch. Biochem. Biophys., 363, 135-147.
[Schaefer 1996] Schaefer, T.; Boenisch, H.; Kardinahl, S.; Schmidt, C.; Schaefer, G. Three extremely thermostable proteins from Sulfolobuc and a reappraisal of the 'traffic rules' (1996), Biol. Chem., 377, 505-512.
[Meyer 1992] Meyer, W.; Schäfer, G. Characterization and purification of a membrane-bound archaebacterial pyrophosphatase from Sulfolobus acidocaldarius (1992), Eur. J. Biochem., 207, 741-746.
[Beknazarov 2007] Beknazarov, B.O.; Valikhanov, M.N. Properties of cotton inorganic pyrophosphatase (2007), Appl. Biochem. Microbiol., 43, 153-158.
[Lee 2007] Lee, M.J.; Huang, H.; Lin, W.; Yang, R.R.; Liu, C.L.; Huang, C.Y. Activation of Helicobacter pylori inorganic pyrophosphatase and the importance of Cys16 in thermostability, enzyme activation and quaternary structure (2007), Arch. Microbiol., 188, 473-482.
[Jaemsen 2007] Jaemsen, J.; Tuominen, H.; Salminen, A.; Belogurov, G.A.; Magretova, N.N.; Baykov, A.A.; Lahti, R. A CBS domain-containing pyrophosphatase of Moorella thermoacetica is regulated by adenine nucleotides (2007), Biochem. J., 408, 327-333.
[Rodina 2007a] Rodina, E.V.; Vorobyeva, N.N.; Kurilova, S.A.; Sitnik, T.S.; Nazarova, T.I. ATP as effector of inorganic pyrophosphatase of Escherichia coli. The role of residue Lys112 in binding effectors (2007), Biochemistry (Moscow), 72, 100-108.
[Sitnik 2007] Sitnik, T.S.; Avaeva, S.M. Binding of substrate at the effector site of pyrophosphatase increases the rate of its hydrolysis at the active site (2007), Biochemistry (Moscow), 72, 68-76.
[Rodina 2007b] Rodina, E.V.; Vorobyeva, N.N.; Kurilova, S.A.; Belenikin, M.S.; Fedorova, N.V.; Nazarova, T.I. ATP as effector of inorganic pyrophosphatase of Escherichia coli. Identification of the binding site for ATP (2007), Biochemistry (Moscow), 72, 93-99.
[Panda 2007a] Panda, H.; Pandey, R.S.; Debata, P.R.; Supakar, P.C. Age-dependent differential expression and activity of rat liver cytosolic inorganic pyrophosphatase gene (2007), Biogerontology, 8, 517-525.
[Gomez-Garcia 2007] Gomez-Garcia, M.R.; Losada, M.; Serrano, A. Comparative biochemical and functional studies of family I soluble inorganic pyrophosphatases from photosynthetic bacteria (2007), FEBS J., 274, 3948-3959.
[Panda 2007b] Panda, H.; Pandey, R.S.; Debata, P.R.; Supakar, P.C. Cloning, expression, and functional analysis of rat liver cytosolic inorganic pyrophosphatase gene and characterization of its functional promoter (2007), Gene Expr., 14, 13-22.
[Samygina 2007] Samygina, V.R.; Moiseev, V.M.; Rodina, E.V.; Vorobyeva, N.N.; Popov, A.N.; Kurilova, S.A.; Nazarova, T.I.; Avaeva, S.M.; Bartunik, H.D. Reversible inhibition of Escherichia coli inorganic pyrophosphatase by fluoride: trapped catalytic intermediates in cryo-crystallographic studies (2007), J. Mol. Biol., 366, 1305-1317.
[Gao 2008] Gao, R.; Xue, C.; Yuan, L.; Zhang, J.; Li, Z.; Xue, Y.; Feng, H. Purification and characterization of pyrophosphatase from bighead carp (Aristichthys nobilis) (2008), Lebensm. Wiss. Technol., 41, 254-261.
[de Graaf 2006] de Graaf, B.H.; Rudd, J.J.; Wheeler, M.J.; Perry, R.M.; Bell, E.M.; Osman, K.; Franklin, F.C.; Franklin-Tong, V.E. Self-incompatibility in Papaver targets soluble inorganic pyrophosphatases in pollen (2006), Nature, 444, 490-493.
[Navarro-De la Sancha 2007] Navarro-De la Sancha, E.; Coello-Coutino, M.P.; Valencia-Turcotte, L.G.; Hernandez-Dominguez, E.E.; Trejo-Yepes, G.; Rodriguez-Sotres, R. Characterization of two soluble inorganic pyrophosphatases from Arabidopsis thaliana (2007), Plant Sci., 172, 796-807.
[Chao 2006] Chao, T.; Huang, H.; Tsai, J.; Huang, C.; Sun, Y. Kinetic and structural properties of inorganic pyrophosphatase from the pathogenic bacterium Helicobacter pylori (2006), Proteins, 65, 670-680.
[Rodina 2009] Rodina, E.V.; Samygina, V.R.; Vorobyeva, N.N.; Sitnik, T.S.; Kurilova, S.A.; Nazarova, T.I. Structural and kinetic features of family I inorganic pyrophosphatase from Vibrio cholerae (2009), Biochemistry (Moscow), 74, 734-742.
[Hoelzle 2010] Hoelzle, K.; Peter, S.; Sidler, M.; Kramer, M.M.; Wittenbrink, M.M.; Felder, K.M.; Hoelzle, L.E. Inorganic pyrophosphatase in uncultivable hemotrophic mycoplasmas: identification and properties of the enzyme from Mycoplasma suis (2010), BMC Microbiol., 10, 194.
[Lee 2009a] Lee, H.S.; Cho, Y.; Kim, Y.J.; Lho, T.O.; Cha, S.S.; Lee, J.H.; Kang, S.G. A novel inorganic pyrophosphatase in Thermococcus onnurineus NA1 (2009), FEMS Microbiol. Lett., 300, 68-74.
[Lee 2009b] Lee, H.S.; Kim, Y.J.; Lee, J.H.; Kang, S.G. Identification and characterization of inorganic pyrophosphatase and PAP phosphatase from Thermococcus onnurineus NA1 (2009), J. Bacteriol., 191, 3415-3419.
[Park 2010] Park, S.; Lee, B.; Park, K.; Chong, Y.; Yoon, M.; Jeon, S.; Kim, D. Facilitation of polymerase chain reaction with thermostable inorganic pyrophosphatase from hyperthermophilic archaeon Pyrococcus horikoshii (2010), Appl. Microbiol. Biotechnol., 85, 807-812.
[Huang 2011] Huang, H.; Patskovsky, Y.; Toro, R.; Farelli, J.D.; Pandya, C.; Almo, S.C.; Allen, K.N.; Dunaway-Mariano, D. Divergence of structure and function in the haloacid dehalogenase enzyme superfamily: Bacteroides thetaiotaomicron BT2127 is an inorganic pyrophosphatase (2011), Biochemistry, 50, 8937-8949.
[May 2011] May, A.; Berger, S.; Hertel, T.; Koeck, M. The Arabidopsis thaliana phosphate starvation responsive gene AtPPsPase1 encodes a novel type of inorganic pyrophosphatase (2011), Biochim. Biophys. Acta, 1810, 178-185.
[Amano 1993] Amano, T.; Wakagi, T.; Oshima, T. An ecto-enzyme from Sulfolobus acidocaldarius strain 7 which catalyzes hydrolysis of inorganic pyrophosphate, ATP, and ADP: purification and characterization (1993), J. Biochem., 114, 329-333.
[Stockbridge 2011] Stockbridge, R.B.; Wolfenden, R. Enhancement of the rate of pyrophosphate hydrolysis by nonenzymatic catalysts and by inorganic pyrophosphatase (2011), J. Biol. Chem., 286, 18538-18546.
[Ilias 2011] Ilias, M.; White, S.A.; Young, T.W. Isoleucine 259 and isoleucine 260 residues in Streptococcus gordonii soluble inorganic pyrophosphatase play an important role in enzyme activity (2011), J. Biosci. Bioeng., 112, 8-13.
[Manabe 2011] Manabe, F.; Shoun, H.; Wakagi, T. Conserved residues in membrane-bound acid pyrophosphatase from Sulfolobus tokodaii, a thermoacidophilic archaeon (2011), Extremophiles, 15, 359-364.
[Richter 1992a] Richter, O.M.; Schäfer, G. Purification and enzymic characterization of the cytoplasmic pyrophosphatase from the thermoacidophilic archaebacterium Thermoplasma acidophilum (1992), Eur. J. Biochem., 209, 343-349.
[Lu 2014] Lu, D.; Xie, G.; Gao, R. Cloning, purification, and characterization of inorganic pyrophosphatase from the hyperthermophilic archaea Pyrococcus horikoshii (2014), Protein Expr. Purif., 99, 94-98.
[Yan 2013] Yan, X.; Dong, Q.; Zheng, M.; Yang, Z. Characterization of a family I-liked alkaline-resistant inorganic pyrophosphatase from the hyperthermophilic archaeon Pyrococcus furiosus for rapid determination of sugar nucleotidyltransferase at high temperature (2013), J. Mol. Catal. B, 98, 15-20.
[Galizzi 2013] Galizzi, M.; Bustamante, J.M.; Fang, J.; Miranda, K.; Soares Medeiros, L.C.; Tarleton, R.L.; Docampo, R. Evidence for the role of vacuolar soluble pyrophosphatase and inorganic polyphosphate in Trypanosoma cruzi persistence (2013), Mol. Microbiol., 90, 699-715.
[Belogurov 2005] Belogurov, G.; Malinen, A.; Turkina, M.; Jalonen, U.; Rytkönen, K.; Baykov, A.; Lahti, R. Membrane-bound pyrophosphatase of Thermotoga maritima requires sodium for activity (2005), Biochemistry, 44, 2088-2096 .
[Perez-Castineira 2001] Perez-Castineira, J.; Lopez-Marques, R.; Losada, M.; Serrano, A. A thermostable K+-stimulated vacuolar-type pyrophosphatase from the hyperthermophilic bacterium Thermotoga maritima (2001), FEBS Lett., 496, 6-11 .
[Zhang 2003] Zhang, J.; Zhang, Y.; Inouye, M. Thermotoga maritima MazG protein has both nucleoside triphosphate pyrophosphohydrolase and pyrophosphatase activities (2003), J. Biol. Chem., 278, 21408-21414 .
[Pang 2016] Pang, A.H.; Garzan, A.; Larsen, M.J.; McQuade, T.J.; Garneau-Tsodikova, S.; Tsodikov, O.V. Discovery of allosteric and selective inhibitors of inorganic pyrophosphatase from Mycobacterium tuberculosis (2016), ACS Chem. Biol., 11, 3084-3092 .
[McMillan 2016] McMillan, L.J.; Hepowit, N.L.; Maupin-Furlow, J.A. Archaeal inorganic pyrophosphatase displays robust activity under high-salt conditions and in organic solvents (2016), Appl. Environ. Microbiol., 82, 538-548 .
[Anashkin 2019] Anashkin, V.A.; Orlov, V.N.; Lahti, R.; Baykov, A.A. An arginine residue involved in allosteric regulation of cystathionine beta-synthase (CBS) domain-containing pyrophosphatase (2019), Arch. Biochem. Biophys., 662, 40-48 .
[Anashkin 2016] Anashkin, V.A.; Salminen, A.; Vorobjeva, N.N.; Lahti, R.; Baykov, A.A. An asparagine residue mediates intramolecular communication in nucleotide-regulated pyrophosphatase (2016), Biochem. J., 473, 2097-2107 .
[Grzechowiak 2019] Grzechowiak, M.; Ruszkowski, M.; Sliwiak, J.; Szpotkowski, K.; Sikorski, M.; Jaskolski, M. Crystal structures of plant inorganic pyrophosphatase, an enzyme with a moonlighting autoproteolytic activity (2019), Biochem. J., 476, 2297-2319 .
[Cruz 2018] Cruz, C.S.; Costa, E.P.; Machado, J.A.; Silva, J.N.; Romeiro, N.C.; Moraes, J.; Silva, J.R.; Fonseca, R.N.; Vaz, I.S.; Logullo, C.; Campos, E. A soluble inorganic pyrophosphatase from the cattle tick Rhipicephalus microplus capable of hydrolysing polyphosphates (2018), Insect Mol. Biol., 27, 260-267 .
[Pratt 2015] Pratt, A.C.; Dewage, S.W.; Pang, A.H.; Biswas, T.; Barnard-Britson, S.; Cisneros, G.A.; Tsodikov, O.V. Structural and computational dissection of the catalytic mechanism of the inorganic pyrophosphatase from Mycobacterium tuberculosis (2015), J. Struct. Biol., 192, 76-87 .
[Hu 2019] Hu, S.; Zhu, L.; Lam, C.W.; Guo, L.; Lin, Z.; Qiu, B.; Wong, K.Y.; Chen, G.; Liu, Z. Fluorometric determination of the activity of inorganic pyrophosphatase and its inhibitors by exploiting the peroxidase mimicking properties of a two-dimensional metal organic framework (2019), Mikrochim. Acta, 186, 190 .
[Li 2018] Li, W.; Meng, D.; Gu, Z.; Yang, Q.; Yuan, H.; Li, Y.; Chen, Q.; Yu, J.; Liu, C.; Li, T. Apple S-RNase triggers inhibition of tRNA aminoacylation by interacting with a soluble inorganic pyrophosphatase in growing self-pollen tubes invitro (2018), New Phytol., 218, 579-593 .
[He 2017] He, R.; Yu, G.; Han, X.; Han, J.; Li, W.; Wang, B.; Huang, S.; Cheng, X. ThPP1 gene, encodes an inorganic pyrophosphatase in Thellungiella halophila, enhanced the tolerance of the transgenic rice to alkali stress (2017), Plant Cell Rep., 36, 1929-1942 .
[Jamwal 2017] Jamwal, A.; Yogavel, M.; Abdin, M.Z.; Jain, S.K.; Sharma, A. Structural and biochemical characterization of apicomplexan inorganic pyrophosphatases (2017), Sci. Rep., 7, 5255 .